Organism: Limosilactobacillus reuteri (strain DSM 20016) (Lactobacillus reuteri)

Sub-pathway: D-ribose 5-phosphate from D-ribulose 5-phosphate (non-oxidative stage)
Step 1 of 1: Ribose-5-phosphate isomerase A, gene rpiA (Lreu_0298), UniProt A5VI94, EC 5.3.1.6
  aldehydo-D-ribose 5-phosphate = D-ribulose 5-phosphate [RHEA:14657]
  Evidence for the pathway: by sequence model

Pathway: pentose phosphate pathway (carbohydrate degradation) in Limosilactobacillus reuteri (strain DSM 20016) (Lactobacillus reuteri).
